# pathogen-inducible salicylic acid glucosyltransferase
KEGG ortholog K13691
Symbol: SGT1
EC: 2.4.1.-

Functional classification:
- KEGG Orthology (KO) > Brite Hierarchies > Protein families: metabolism > Glycosyltransferases
- Glycosyltransferases > Others > Hydrophobic molecule

Genes in model organisms:
- Arabidopsis thaliana (thale cress): UGT74F2, UGT74F1
- Oryza sativa japonica (Japanese rice): 4347591, 4347592, 4347593

Cross-references:
- CAZy: GT1

References:
- Song JT et al. Overexpression of AtSGT1, an Arabidopsis salicylic acid glucosyltransferase, leads to increased susceptibility to Pseudomonas syringae. Phytochemistry 69:1128-34 (2008) doi:10.1016/j.phytochem.2007.12.010
